MNXR163422: reaction in the MetaNetX namespace

Reaction: malonyl-CoA + 2 H(+) + glycine + dodecanoate = 2 CO2 + CoA + 4-Keto-2-undecylpyrroline + 2 H2O
Mass and charge balanced.

The same reaction in each source database:
- KEGG R11664: Dodecanoic acid + Malonyl-CoA + Glycine <=> 4-Keto-2-undecylpyrroline + 2 H2O + 2 CO2 + CoA
